MNXR154138: 7-methyl-trans-oct-2-enoyl-ACP NAD oxidoreductase A-specific

Reaction: 7-methyl-octanoyl-ACP (MNXM1092014) + NADP(+) (MNXM5) = 7-methyl-trans-oct-2-enoyl-ACP (MNXM1092015) + NADPH (MNXM738702)
Not balanced or not checked.

The same reaction in each source database:
- BiGG 7MTROCAC (7-methyl-trans-oct-2-enoyl-ACP NAD oxidoreductase A-specific): Nicotinamide adenine dinucleotide phosphate + 7-methyl-octanoyl-ACP = H+ + Nicotinamide adenine dinucleotide phosphate - reduced + 7-methyl-trans-oct-2-enoyl-ACP
